Possible Homo sapiens genes, matched automatically to the figure's text: LRP6, LRP5, CTNNB1
Possible Mus musculus genes, matched automatically to the figure's text: Lrp6, Lrp5, Ctnnb1

Caption: (A) Sclerostin inhibits canonical Wnt-signaling pathway through its binding to the Wnt LRP 5/6 coreceptors and leads to decreased bone formation. (B) When sclerostin antibody is administered, bone formation is increased through activation of Wnt signaling pathway and elevation of OPG expression, which inhibits osteoclastogenesis. LRP 5/6: low-density lipoprotein receptor-related protein 5/6, TCF: transcription factor, LEF: lymphoid enhancer-binding factor, OPG: osteoprotegerin, ab: antisclerostin antibody.
Paper: The Role of Sclerostin in Bone Diseases. Elias S. Vasiliadis, et al. J Clin Med. 2022 Feb;11(3):806. PMC8836457, F1
Pathway figure: Sclerostin in Bone Diseases
